Automatic matches of the figure's words to Homo sapiens gene names (unchecked): NOS3, ENO4, SGCB, GUCY1A2, GUCY1A1, GUCY1B1, GUCY1B2, ADRB1, FZD4, NMUR1, LPAR3, LGR6, MRGPRX3, MRGPRX4, GPR151, OXER1, GPRC6A, MRGPRX1, VN1R17P, GPR166P, GRM1, GRM2, GRM3, GRM4, GRM5, GRM6, GRM7, GRM8, CASR, GABBR1, GABBR2, GPR156, GPR158, GPR179, GPRC5A, GPRC5B, GPRC5C, GPRC5D

Caption: Spatially defined regulation of myocardial β1- and β2-AR/cAMP signaling. cAMP and cGMP are intracellular second messengers involved in the regulation of myocardial contractility and are under tight control by cyclic nucleotide degrading enzymes PDEs. A, In caveolae of myocytes, β1- and β2-adrenergic signaling mediates the positive inotropic effects of catecholamine via cAMP generation and PKA activation. Under basal conditions, a complex of PDE4D8 and the β1-AR is likely responsible for regulation of local cAMP concentrations and PKA activity, and PDE4D8 dissociates from the complex after ligand binding and activation of β1-AR. PDE4D5 is not associated with β2-AR, but after ligand binding, a preformed complex of β-arrestin and PDE4D5 is recruited to the β2-AR-signaling complex (, ). B, cAMP generated via activation of β1/β2 receptors can be counteracted by β3-AR signaling which generates NO, leading to sGC activation, synthesis of cGMP, and activation of PDE2. cGMP allosterically activates PDE2 via its binding to regulatory PDE2 GAF-B domains and increases cAMP hydrolysis. This action defines a key role for compartmentalized PDE2 in the β3-AR-activated feedback loop. cGMP generated by β3-AR/NO/cGMP pathway can reduce cAMP signals and β-adrenergic-induced cardiac inotropy via increased cAMP hydrolysis caused by cGMP-activated PDE2. GPCRs other than β-AR are localized outside of such a signaling loop and activate a separate pool of AC. AC, adenylate cyclase; eNOS, endothelial NOS; P, phosphorylation; sGC, soluble guanylyl cyclase.
Paper: Clinical and Molecular Genetics of the Phosphodiesterases (PDEs). Monalisa F. Azevedo, et al. Endocr Rev. 2014 Apr;35(2):195-233. PMC3963262, F8
Pathway figure: Spatially defined regulation of myocardial B1- and B2-AR/cAMP signaling
